SCNN1D (sodium channel, nonvoltage-gated 1, delta)
Signalling relations curated in SPIKE. Organism: Homo sapiens.

- Interacts with: COMMD1 (Y2H) [PMID 14645214]